UGGT2 (Homo sapiens): relations recorded in Comparative Toxicogenomics Database
Gene-to-gene relations here were derived automatically, often by joining two papers through a shared chemical. They need not mean that one gene acts on the other.

UGGT2 has its expression controlled by NOG [PMID 27188386].
UGGT2 is affected by 2,2',4,4'-Tetrabromodiphenyl ether [PMID 31675489]; 2,4,6-tribromophenol [PMID 31675489]; 2,4-dibromophenyl 2,4,6-tribromophenyl ether [PMID 31675489]; 3,3',5,5'-tetrabromobisphenol A [PMID 31675489]; Arsenic [PMID 25304211]; CGP 52608 [PMID 28238834]; N(alpha)-methyl-L-tryptophan [PMID 31054353]; Resveratrol [PMID 23557933]; Vincristine [PMID 23649840]; Vitamin E [PMID 19244175]; all-trans-retinoic acid [PMID 33167477]; aristolochic acid A [PMID 33212167]; atrazine [PMID 22378314]; bisphenol A [PMID 31601247, 31675489]; carbamazepine [PMID 25979313]; coumarin [PMID 35688186]; cyclosporin A [PMID 20106945, 21632981]; dexamethasone [PMID 25047013]; dicrotophos [PMID 28302478]; dorsomorphin [PMID 27188386]; doxorubicin [PMID 29803840]; folic acid [PMID 21867686, 25629700]; gemcitabine [PMID 17039268]; hydralazine [PMID 17183730]; irinotecan [PMID 18927307].
UGGT2 is affected by methyl methanesulfonate [PMID 23649840]; methylarsonous acid [PMID 23487506]; methylmercury chloride [PMID 23179753, 27188386]; nickel sulfate [PMID 22714537]; paracetamol [PMID 22230336]; perfluorooctane-1-sulfonic acid [PMID 27153767]; sodium arsenite [PMID 22714537]; sulindac [PMID 11906190]; temozolomide [PMID 31758290]; thapsigargin [PMID 29453283]; trichostatin A [PMID 24935251, 26272509, 26705709, 27188386]; tunicamycin [PMID 22378314, 29453283]; valproic acid [PMID 17183730, 17963808, 19101580, 23179753, 24383497, 24935251 and 6 more].
UGGT2 is in a complex with RORA.